D-tagatose 6-phosphate degradation in Streptococcus pneumoniae serotype 4 (strain ATCC BAA-334 / TIGR4)

Class: Carbohydrate metabolism

Sub-pathway: D-glyceraldehyde 3-phosphate and glycerone phosphate from D-tagatose 6-phosphate
Step 1 of 2: Tagatose-6-phosphate kinase, gene lacC (SP_1191), UniProt Q97QL2, EC 2.7.1.144
  D-tagatofuranose 6-phosphate + ATP = D-tagatofuranose 1,6-bisphosphate + ADP + H(+) [RHEA:12420]
  Evidence for the pathway: by sequence model
Step 2 of 2: Tagatose 1,6-diphosphate aldolase, gene lacD (SP_1190), UniProt Q97QL3, EC 4.1.2.40
  D-tagatofuranose 1,6-bisphosphate = D-glyceraldehyde 3-phosphate + dihydroxyacetone phosphate [RHEA:22948]
  Evidence for the pathway: by sequence model
